Class I PI3K signaling events
Signed pathway graph from NCI-PID. Organism: Homo sapiens.
Genes (16): ADAP1, ARAP3, ARF1, ARF5, ARF6, CYTH2, CYTH3, DAPP1, FOXO3, PAK1, PDK1, PTEN, RAC1, RAP1A, SGK1, SYK

PTEN activates or gives rise to (+) IP3; PI-4-5-P2
PTEN inhibits (-) PI-3-4-5-P3
ARF1/GDP activates or gives rise to (+) GDP; ARF1/GTP
ARF5/GDP activates or gives rise to (+) GDP; ARF5/GTP
IP4 activates or gives rise to (+) IP3
IP4 inhibits (-) ARF1/GTP
PI3K Class IA family activates or gives rise to (+) PAK1; PI-3-4-5-P3
RAC1/GDP activates or gives rise to (+) GDP; PAK1
RhoA/GTP activates or gives rise to (+) GTP; RhoA/GDP
CYTH2 activates or gives rise to (+) ARF6/GTP
GRP1 activates or gives rise to (+) ARF5/GTP
PDK1/Src/Hsp90 activates or gives rise to (+) SGK1
PI3K Class IB family activates or gives rise to (+) PI-3-4-5-P3
RAS family/GTP/PI3K Class I activates or gives rise to (+) PI-3-4-5-P3
Rac GEFs activates or gives rise to (+) PAK1
SHIP1-2 activates or gives rise to (+) PI-3-4-P2
Src Family Kinases-active activates or gives rise to (+) DAPP1
PI-3-4-5-P3 activates or gives rise to (+) SGK1; GRP1 family; PI-4-5-P2; ARAP3; PI-3-4-P2; ADAP1; BTK-ITK
Src family/SYK family/BLNK-LAT/BTK-ITK is a complex of Src family/SYK family/BLNK-LAT, BTK-ITK
Src family/SYK family/BLNK-LAT/BTK-ITK/PLC-gamma is a complex of PLC-gamma family, Src family/SYK family/BLNK-LAT/BTK-ITK
Src family/SYK family/BLNK-LAT/BTK-ITK/PLC-gamma activates or gives rise to (+) DAG
PI-3-4-P2 activates or gives rise to (+) TAPP1-2; DAPP1
ARAP3 activates or gives rise to (+) ARF6/GDP
ARAP3/RAP1A/GTP is a complex of RAP1A/GTP, ARAP3
ARAP3/RAP1A/GTP activates or gives rise to (+) RhoA/GDP
PI-4-5-P2 activates or gives rise to (+) IP3; DAG; PI-3-4-5-P3
IP3 activates or gives rise to (+) Ca2+
GRP1 family activates or gives rise to (+) ARF1/GTP
SGK1 activates or gives rise to (+) FOXO3; SGK1
FOXO3 promotes (+) cell survival (process)
PAK1 promotes (+) actin cytoskeleton reorganization (process)
RhoA/GDP promotes (+) actin cytoskeleton reorganization (process)
GTP activates or gives rise to (+) PAK1; ARF5/GTP; ARF6/GTP; GDP; ARF1/GTP
GDP activates or gives rise to (+) RhoA/GDP; GTP; ARF6/GDP
ARF6/GDP activates or gives rise to (+) GDP; ARF6/GTP
ARF6/GDP promotes (+) actin cytoskeleton reorganization (process)
ARF6/GTP activates or gives rise to (+) GTP; ARF6/GDP